N-(5-amino-5-carboxypentanoyl)-L-cysteinyl-D-valine synthase
Rhea reaction RHEA:23196

Enzyme classification: EC 6.3.2.26, N-(5-amino-5-carboxypentanoyl)-L-cysteinyl-D-valine synthase
Equation: L-2-aminoadipate + L-valine + L-cysteine + 3 ATP + H2O = N-[(5S)-5-amino-5-carboxypentanoyl]-L-cysteinyl-D-valine + 3 AMP + 3 diphosphate + 3 H(+)
Left side:
- L-2-aminoadipate [L-2-aminoadipate(1−)]: CHEBI:58672; formula C6H10NO4, charge -1; SMILES [NH3+][C@@H](CCCC(=O)[O-])C(=O)[O-]
- L-valine [L-valine zwitterion]: CHEBI:57762; formula C5H11NO2, charge 0; SMILES CC(C)[C@H]([NH3+])C(=O)[O-]
- L-cysteine [L-cysteine zwitterion]: CHEBI:35235; formula C3H7NO2S, charge 0; SMILES [NH3+][C@@H](CS)C(=O)[O-]
- H2O [water]: CHEBI:15377; formula H2O, charge 0; SMILES O
- 3 x ATP [ATP(4−)]: CHEBI:30616; formula C10H12N5O13P3, charge -4; SMILES Nc1ncnc2c1ncn2[C@@H]1O[C@H](COP(=O)([O-])OP(=O)([O-])OP(=O)([O-])[O-])[C@@H](O)[C@H]1O
Right side:
- N-[(5S)-5-amino-5-carboxypentanoyl]-L-cysteinyl-D-valine [N-[(5S)-5-ammonio-5-carboxylatopentanoyl]-L-cysteinyl-D-valinate]: CHEBI:58572; formula C14H24N3O6S, charge -1; SMILES CC(C)[C@@H](NC(=O)[C@H](CS)NC(=O)CCC[C@H]([NH3+])C(=O)[O-])C(=O)[O-]
- 3 x AMP [adenosine 5'-monophosphate(2−)]: CHEBI:456215; formula C10H12N5O7P, charge -2; SMILES Nc1ncnc2c1ncn2[C@@H]1O[C@H](COP(=O)([O-])[O-])[C@@H](O)[C@H]1O
- 3 x diphosphate [diphosphate(3−)]: CHEBI:33019; formula HO7P2, charge -3; SMILES O=P([O-])([O-])OP(=O)([O-])O
- 3 x H(+) [hydron]: CHEBI:15378; formula H, charge 1; SMILES [H+]
Reaction SMILES (left to right): [NH3+][C@@H](CCCC(=O)[O-])C(=O)[O-].CC(C)[C@H]([NH3+])C(=O)[O-].[NH3+][C@@H](CS)C(=O)[O-].NC1=NC=NC2=C1N=CN2[C@@H]1O[C@H](COP(=O)([O-])OP(=O)([O-])OP(=O)([O-])[O-])[C@@H](O)[C@H]1O.NC1=NC=NC2=C1N=CN2[C@@H]1O[C@H](COP(=O)([O-])OP(=O)([O-])OP(=O)([O-])[O-])[C@@H](O)[C@H]1O.NC1=NC=NC2=C1N=CN2[C@@H]1O[C@H](COP(=O)([O-])OP(=O)([O-])OP(=O)([O-])[O-])[C@@H](O)[C@H]1O.[H]O[H]>>CC(C)[C@@H](NC(=O)[C@H](CS)NC(=O)CCC[C@H]([NH3+])C(=O)[O-])C(=O)[O-].NC1=NC=NC2=C1N=CN2[C@@H]1O[C@H](COP(=O)([O-])[O-])[C@@H](O)[C@H]1O.NC1=NC=NC2=C1N=CN2[C@@H]1O[C@H](COP(=O)([O-])[O-])[C@@H](O)[C@H]1O.NC1=NC=NC2=C1N=CN2[C@@H]1O[C@H](COP(=O)([O-])[O-])[C@@H](O)[C@H]1O.O=P([O-])([O-])OP(=O)([O-])O.O=P([O-])([O-])OP(=O)([O-])O.O=P([O-])([O-])OP(=O)([O-])O.[H+].[H+].[H+]
Status: approved, chemically balanced.
Gene Ontology function: GO:0050564 N-(5-amino-5-carboxypentanoyl)-L-cysteinyl-D-valine synthase activity
Cross-references: MetaCyc 6.3.2.26-RXN; KEGG R04870

Enzymes curated in Swiss-Prot (6 proteins, 6 organisms):
- Aspergillus nidulans (strain FGSC A4 / ATCC 38163 / CBS 112.46 / NRRL 194 / M139) (Emericella nidulans): acvA, N-(5-amino-5-carboxypentanoyl)-L-cysteinyl-D-valine synthase (P27742; physiological direction left-to-right; experimental; PMID:2645274)
- Hapsidospora chrysogena (Acremonium chrysogenum): PCBAB, N-(5-amino-5-carboxypentanoyl)-L-cysteinyl-D-valine synthase (P25464; physiological direction left-to-right; experimental; PMID:9305735)
- Penicillium chrysogenum (Penicillium notatum): acvA, N-(5-amino-5-carboxypentanoyl)-L-cysteinyl-D-valine synthase (P19787; physiological direction left-to-right; experimental; PMID:1368505, PMID:19686863, PMID:21889568, PMID:9266851, PMID:9355751)
- Penicillium rubens (strain ATCC 28089 / DSM 1075 / NRRL 1951 / Wisconsin 54-1255) (Penicillium chrysogenum): acvA, N-(5-amino-5-carboxypentanoyl)-L-cysteinyl-D-valine synthase (B6HLU1; physiological direction left-to-right; experimental; PMID:1368505, PMID:19686863, PMID:21889568, PMID:9266851, PMID:9355751)
- Amycolatopsis lactamdurans (Nocardia lactamdurans): pcbAB, N-(5-amino-5-carboxypentanoyl)-L-cysteinyl-D-valine synthase (P27743)
- Streptomyces clavuligerus: pcbAB, N-(5-amino-5-carboxypentanoyl)-L-cysteinyl-D-valine synthase (Q01757)

Literature: PMID:11851475, PMID:9355751
